3',5'-cyclic di-GMP biosynthesis in Shigella flexneri serotype 5b (strain 8401)

Class: Purine metabolism

Member: Diguanylate cyclase DosC, gene dosC (SFV_1733), UniProt Q0T466, EC 2.7.7.65
  2 GTP = 3',3'-c-di-GMP + 2 diphosphate [RHEA:24898]
  Cofactors: heme, Mg(2+)
  Function: Globin-coupled heme-based oxygen sensor protein displaying diguanylate cyclase (DGC) activity in response to oxygen availability. Thus, catalyzes the synthesis of cyclic diguanylate (c-di-GMP) via the condensation of 2 GTP molecules. Cyclic-di-GMP is a second messenger which controls cell surface-associated traits in bacteria (By similarity).
